MNXR200640: reaction in the MetaNetX namespace

Reaction: FADH2 (MNXM1105762) + 2 H(+) (MNXM1) + 7,8-dihydropteroate (MNXM722728) = FAD (MNXM1364149) + (6S)-5,6,7,8-tetrahydropteroate (MNXM83928)
Mass and charge balanced.
Compounds:
- FADH2 (MNXM1105762; chebi:58307), C27H33N9O15P2, charge -2, SMILES CC1=CC2=C(C=C1C)N(C[C@H](O)[C@H](O)[C@H](O)COP(=O)([O-])OP(=O)([O-])OC[C@H]1O[C@@H](N3C=NC4=C3N=CN=C4N)[C@H](O)[C@@H]1O)C1=C(N2)C(=O)NC(=O)N1
- H(+) (MNXM1; mnx:PROTON), H, charge 1, SMILES [H+]
- 7,8-dihydropteroate (MNXM722728; chebi:17839), C14H13N6O3, charge -1, SMILES NC1=NC2=C(N=C(CNC3=CC=C(C(=O)[O-])C=C3)CN2)C(=O)N1
- FAD (MNXM1364149; chebi:57692), C27H33N9O15P2, charge 0, SMILES CC1=CC2=C(C=C1C)N(C[C@H](O)[C@H](O)[C@H](O)COP(=O)(O)OP(=O)(O)OC[C@H]1O[C@@H](N3C=NC4=C3N=CN=C4N)[C@H](O)[C@@H]1O)C1=NC(=O)NC(=O)C1=N2
- (6S)-5,6,7,8-tetrahydropteroate (MNXM83928; chebi:85414), C14H15N6O3, charge -1, SMILES NC1=NC2=C(N[C@@H](CNC3=CC=C(C(=O)[O-])C=C3)CN2)C(=O)N1
EC numbers: 1.5.8

The same reaction in each source database:
- MetaCyc RXN2DNV-42: tetrahydropteroate + FAD + H+ <= 7,8-dihydropteroate + FADH2
